# wingless-type MMTV integration site family, member 7
KEGG ortholog K00572
Symbol: WNT7

Pathways:
* mTOR signaling pathway (map04150)
* Wnt signaling pathway (map04310)
* Hippo signaling pathway (map04390)
* Cadherin signaling (map04519)
* Signaling pathways regulating pluripotency of stem cells (map04550)
* Melanogenesis (map04916)
* Cushing syndrome (map04934)
* Alzheimer disease (map05010)
* Pathways of neurodegeneration - multiple diseases (map05022)
* Human papillomavirus infection (map05165)
* Pathways in cancer (map05200)
* Proteoglycans in cancer (map05205)
* Basal cell carcinoma (map05217)
* Breast cancer (map05224)
* Hepatocellular carcinoma (map05225)
* Gastric cancer (map05226)

Diseases:
* Fuhrmann syndrome (H00846)
* Al-Awadi/Raas-Rothschild syndrome (H00847)
* Santos syndrome (H02905)

Functional classification:
* KEGG Orthology (KO) > Brite Hierarchies > Protein families: signaling and cellular processes > Glycosaminoglycan binding proteins
* Glycosaminoglycan binding proteins > Heparan sulfate / Heparin > Morphogens

Genes in model organisms:
* Homo sapiens (human): WNT7A, WNT7B
* Mus musculus (house mouse): Wnt7a, Wnt7b
* Rattus norvegicus (rat): Wnt7a, Wnt7b
* Danio rerio (zebrafish): wnt7bb, wnt7ba, wnt7aa, wnt7ab

Cross-references:
* GO: 0005109

References:
* Bui TD et al. Isolation of a full-length human WNT7A gene implicated in limb development and cell transformation, and mapping to chromosome 3p25. Gene 189:25-9 (1997) PMID:9161407
* Kirikoshi H et al. Molecular cloning and characterization of human WNT7B. Int J Oncol 19:779-83 (2001) doi:10.3892/ijo.19.4.779
* Parr BA and McMahon AP. Sexually dimorphic development of the mammalian reproductive tract requires Wnt-7a. Nature 395:707-10 (1998) PMID:9790192
